Data on one enzyme class from the literature (BRENDA) (part 3 of 9)
Reaction: ATP + (deoxyribonucleotide)n-3'-hydroxyl + 5'-phospho-(deoxyribonucleotide)m = (deoxyribonucleotide)n+m + AMP + beta-nicotinamide D-nucleotide

Metals and ions (continued):
- NH4Cl (enzymatic activity increased in the presence of monovalent cations, maximal activity at 10 mM NaCl); Wolbachia endosymbiont of Brugia malayi [Shrivastava 2012]
- Ni2+ (10% of activity obtained with Mg2+); Aquifex pyrophilus [Lim 2001b]
- Ni2+ (no activity observed in the presence of); Wolbachia endosymbiont of Brugia malayi [Shrivastava 2012]
- Ni2+ (supports formation of DNA-adenylate intermediate); Aquifex aeolicus [Tong 2000]
- Rb+ (stimulates); Escherichia coli [Maunders 1993]
- Zn2+ (0.24 mol per mol protein); Pseudoalteromonas haloplanktis [Georlette 2000]
- Zn2+ (1 mol per mol of enzyme, Cys406, Cys409, Cys422 and Cys427 form a zinc binding motif); Thermus filiformis [Lee 2000b]
- Zn2+ (5% of activity obtained with Mg2+); Aquifex pyrophilus [Lim 2001b]
- Zn2+ (bound to the C-terminal fragment); Geobacillus stearothermophilus [Timson 1999]
- Zn2+ (no effect); Escherichia coli [Sriskanda 2001b]
- Zn2+ (slight activation); Escherichia coli [Engler 1982, Maunders 1993]
- Zn2+ (zinc binding motif, Cys437, Cys440, Cys455, Cys460); Aquifex pyrophilus [Lim 2001a]
- Zn2+ (zinc binding motiv, C408, C411, C432 and C426); Escherichia coli [Sriskanda 1999]

Activators (+):
- no requirement for sulfhydryl reagent; Escherichia coli [Engler 1982, Maunders 1993]
- (NH4)2SO4 (with 30 mM (NH4)2SO4, the activity is maximal); Haemophilus influenzae [Shapiro 2011]
- bovine serum albumin (0.025 mg/ml, stimulating); Pseudoalteromonas haloplanktis [Georlette 2000]
- dithiothreitol (10 mM, stimulating); Pseudoalteromonas haloplanktis [Georlette 2000]
- KCl (150 mM); Aquifex aeolicus [Tong 2000]
- KCl (activation by KCl is observed at (NH4)2SO4 concentrations below 30 mM, in the absence of (NH4)2SO4 ligase activity is activated by KCl over 0-100 mM, and at 100 mM KCl, further activation occurs at up to 12 mM (NH4)2SO4); Haemophilus influenzae [Shapiro 2011]
- KCl (highest activity at 150 mM); Aquifex pyrophilus [Lim 2001b]
- Macromolecular solutes (blunt-end ligation in presence of high concentrations of macromolecular solutes, inactive in absence, e.g. polyethylene glycol 6000, bovine plasma albumin, or Ficoll 70); Escherichia coli [Zimmerman 1983]
- NaCl (highest activity at 200 mM); Aquifex pyrophilus [Lim 2001b]
- NH4Cl (highest activity at 200 mM); Aquifex pyrophilus [Lim 2001b]
- polyamines (blunt-end ligation are linear oligomers. Optimal concentration: caldopentamine, 0.05 mM, thermine, 0.1-0.2 mM, spermine, 0.2 mM, thermospermine, 0.4 mM, sperminediol, 0.75 mM); Thermus thermophilus [Takahashi 1986]
- Polyethylene glycol (in presence of high molecular weight polyethylene glycol 20000, 6000 or 1000, 8-28%, the enzyme catalyzes blunt-end intermolecular joining to yield linear oligomers, but no circular DNA forms. In presence of low molecular polyethylene glycols 400, 200, 8-80%, or the monomer ethylene glycol, 16-80%, the circular forms formed by intramolecular ligation are also detected); Thermus thermophilus [Takahashi 1986]
- potassium glutamate (highest activity at 350 mM); Aquifex pyrophilus [Lim 2001b]
- Rad51 (Rad51 enhances Escherichia coli DNA ligase-catalyzed DNA ligation to produce multimers in an ADP-dependent manner); Escherichia coli [Konomura 2017]
- RecA (when incubated with linear double stranded DNA with 3' four-nucleotide overhangs and ATP, RecA greatly accelerates the end-joining to form multimers of the double stranded DNA catalyzed by NAD-dependent Escherichia coli DNA ligase); Escherichia coli [Konomura 2017]

Inhibitors (-):
- not inhibited by cinchonidine, quinine, and N,N'-bis[4chloroquinolin-8-yl]succinamide; Escherichia coli [Dwivedi 2008]
- not inhibited by trimethoprim; Streptococcus pneumoniae [Meier 2008]
- (29S,34S,36R,37R)-1,1'-(1,3-phenylene)bis(3-((S)-1-((3aR,6S,6aR)-6-(benzyloxy)-2,2-dimethyl-dihydro-5H-furo[3,2-d][1,3]dioxol-5-yl)-3-hydroxypropyl)urea); Mycobacterium tuberculosis [Dwivedi 2008]
- (29S,34S,36R,37R)-1,1'-(1,4-phenylene)bis(3-((S)-1-((3aR,6S,6aR)-6-(benzyloxy)-2,2-dimethyl-dihydro-5H-furo[3,2-d][1,3]dioxol-5-yl)-3-ethoxy-3-oxopropyl)urea); Mycobacterium tuberculosis [Dwivedi 2008]
- (2R,3R,4S,5R)-2-[6-amino-2-(butylsulfanyl)-4,5-dihydro-9H-purin-9-yl]-5-(hydroxymethyl)oxolane-3,4-diol; Staphylococcus aureus, Streptococcus pneumoniae [Hale 2015]
- (2R,3R,4S,5R)-2-[6-amino-2-(butylsulfanyl)-9H-purin-9-yl]-5-(hydroxymethyl)tetrahydrofuran-3,4-diol; Streptococcus pneumoniae [Jahic 2012]
- (2R,3R,4S,5R)-2-[6-amino-2-(cyclopentyloxy)-9H-purin-9-yl]-5-(hydroxymethyl)tetrahydrofuran-3,4-diol; Streptococcus pneumoniae, Enterococcus faecalis, Haemophilus influenzae, Staphylococcus aureus [Jahic 2012, Murphy-Benenato 2014]
- (2R,3S,4R,5R)-5-(6-amino-2-iodo-9H-purin-9-yl)-3,4-dihydroxyoxolan-2-yl dihydrogen phosphate; Escherichia coli, Haemophilus influenzae, Mycobacterium tuberculosis, Mycoplasma pneumoniae, Staphylococcus aureus, Streptococcus pneumoniae [Pergolizzi 2016]
- (3aR,5R,6R,6aS)-5-[6-amino-2-(methylsulfanyl)-9H-purin-9-yl]-6-hydroxy-2-sulfanyltetrahydro-2H-2lambda-5-furo[2,3-d][1,3,2]dioxaphosphol-2-one; Escherichia coli, Mycobacterium tuberculosis, Mycoplasma pneumoniae, Staphylococcus aureus, Streptococcus pneumoniae [Pergolizzi 2016]
- (3aR,5R,6R,6aS)-5-[6-amino-2-(methylsulfanyl)-9H-purin-9-yl]-6-hydroxy-2-sulfanyltetrahydro-2H-2lambda5-furo[2,3-d][1,3,2]dioxaphosphol-2-one; Haemophilus influenzae [Pergolizzi 2016]
- (3S)-3-[4-amino-2-[(4-methylcyclohexyl)oxy]-5-oxopyrido[2,3-d]pyrimidin-8(5H)-yl]-4-hydroxycyclopentanecarboxamide; Escherichia coli [Wang 2012]
- (3S)-3-[4-amino-2-[(4-methylcyclohexyl)oxy]-5-oxopyrido[2,3-d]pyrimidin-8(5H)-yl]-4-hydroxycyclopentanecarboxylic acid; Escherichia coli [Wang 2012]
- (3S,3'R)-3,3'-(propane-1,3-diyldiimino)bis[3-[(3aR,6S,6aR)-6-(benzyloxy)-2,2-dimethyltetrahydrofuro[2,3-d][1,3]dioxol-5-yl]propan-1-ol]; Mycobacterium tuberculosis [Dube 2008]
- (4-amino-2-[(2-methylcyclohexyl)oxy]-5-oxopyrido[2,3-d]pyrimidin-8(5H)-yl)acetonitrile; Escherichia coli [Wang 2012]
- (4R)-N4-(6-chloro-2-methoxyacridin-9-yl)-N1,N1-diethylpentane-1,4-diamine; Escherichia coli [Akhoon 2011]
- (8R,10R)-10-((4S,5S,6S)-4-Amino-5-hydroxy-6-methyl-tetrahydro-pyran-2-yloxy)-6,8,11-trihydroxy-8-hydroxymethoxymethyl-1-methoxy-7,8,9,10-tetrahydro-naphthacene-5,12-dione (IC50: 0.005 mM); Mycobacterium tuberculosis [Srivastava 2005]
- (NH4)2SO4 ((NH4)2SO4 concentrations higher than 30 mM are inhibitory. At 100 mM KCl, concentrations of (NH4)2SO4 above 12 mM are inhibitory); Haemophilus influenzae [Shapiro 2011]
- 1,6-bis(3,4-dimethoxyphenyl)dispiro[2.1.2(5).2(3)]nonan-4-one; Wolbachia sp. subsp. Brugia malayi [Shrivastava 2015]
- 1,6-bis(3,4-dimethoxyphenyl)dispiro[2.1.2(5).3(3)]decan-4-one; Wolbachia sp. subsp. Brugia malayi [Shrivastava 2015]
- 1,6-bis(4-bromophenyl)dispiro[2.1.2(5).2(3)]nonan-4-one; Wolbachia sp. subsp. Brugia malayi [Shrivastava 2015]
- 1,6-bis(4-fluorophenyl)dispiro[2.1.2(5).2(3)]nonan-4-one; Wolbachia sp. subsp. Brugia malayi [Shrivastava 2015]
- 1,6-bis(4-methoxyphenyl)dispiro[2.1.2(5).2(3)]nonan-4-one; Wolbachia sp. subsp. Brugia malayi [Shrivastava 2015]
- 1,6-bis(4-methoxyphenyl)dispiro[2.1.2(5).3(3)]decan-4-one; Wolbachia sp. subsp. Brugia malayi [Shrivastava 2015]
- 1,N6-etheno-NAD+; Haemophilus influenzae [Shapiro 2011]
- 1-(4-aminopiperidin-1-yl)-6-(6,7-dihydro-12H-benzo[2,3]oxepino[4,5-b]indol-12-yl)-hexane-2-ol; Mycobacterium tuberculosis [Yadav 2015]
- 1-(4-aminopiperidin-1-yl)-6-(dibenzo[b,e][1,4]oxazepin-5(11H)-yl)hexan-2-ol; Mycobacterium tuberculosis [Yadav 2015]
- 12-(6-piperidin-1-ylhexyl)-7,12-dihydro-6H-[1]benzothiepino[5,4-b]indole; Mycobacterium tuberculosis [Srivastava 2007, Dube 2008]
- 2,2'-([4-[(6-chloro-2-methoxyacridin-9-yl)amino]pentyl]imino)diethanol; Escherichia coli [Akhoon 2011]
- 2,4-diamino-5-oxo-5H-chromeno[2,3-b]pyridine-3-carbonitrile (powerful inhibitor, exhibits good inhibition at nanomolar concentrations); Escherichia coli [Dwivedi 2008]
- 2,4-diamino-7-dimethylamino-pyrimido[4,5-d]pyrimidine (IC50 of 0.0001 mg/ml, specific inhibitor of NAD+-dependent DNA ligase, inhibits competitively with respect to NAD+ and specifically inhibits enzyme adenylation, but not DNA adenylation or ligation); Streptococcus pneumoniae [Meier 2008]
- 2,4-diamino-7-tert-butyl-1,8-naphthyridine-3-carbonitrile; Haemophilus influenzae, Staphylococcus aureus, Streptococcus pneumoniae [Hale 2015]
- 2,4-diamino-7-tert-butyl-4a,8a-dihydro-1,8-naphthyridine-3-carbonitrile; Escherichia coli, Haemophilus influenzae, Staphylococcus aureus, Streptococcus pneumoniae [Murphy-Benenato 2015]
- 2,7-bis[(3,4,5-trimethoxyphenyl)methyl]cycloheptan-1-one; Wolbachia sp. subsp. Brugia malayi [Shrivastava 2015]
- 2-(butylsulfanyl)-5'-deoxyadenosine; Staphylococcus aureus, Streptococcus pneumoniae, Escherichia coli, Haemophilus influenzae, Mycoplasma pneumoniae [Stokes 2011, Pergolizzi 2016]
- 2-(butylsulfanyl)-5-hydroadenosine; Haemophilus influenzae [Hale 2015]
- 2-(butylsulfanyl)adenosine; Escherichia coli, Haemophilus influenzae, Mycoplasma pneumoniae, Staphylococcus aureus, Streptococcus pneumoniae [Mills 2011, Stokes 2011, Pergolizzi 2016]
- 2-(cyclobutylmethoxy)-5'-deoxy-5'-fluoroadenosine; Escherichia coli, Haemophilus influenzae, Mycoplasma pneumoniae, Staphylococcus aureus, Streptococcus pneumoniae [Mills 2011, Stokes 2011, Pergolizzi 2016]
- 2-(cyclopentyloxy)-3',5'-dideoxy-3'-[(3,5-dichlorophenyl)methyl]adenosine; Escherichia coli, Haemophilus influenzae, Mycoplasma pneumoniae, Staphylococcus aureus, Streptococcus pneumoniae [Pergolizzi 2016]
- 2-(cyclopentyloxy)-3',5'-dideoxy-5'-fluoro-3'-(1H-triaziren-1-yl)adenosine; Escherichia coli, Haemophilus influenzae, Mycoplasma pneumoniae, Staphylococcus aureus, Streptococcus pneumoniae [Pergolizzi 2016]
- 2-(cyclopentyloxy)-5'-deoxy-3'-O-(3,4-dichlorobenzyl)adenosine; Staphylococcus aureus, Streptococcus pneumoniae [Stokes 2011]
- 2-(cyclopentyloxy)-5'-deoxy-5'-fluoroadenosine; Escherichia coli, Haemophilus influenzae, Staphylococcus aureus, Streptococcus pneumoniae, Mycoplasma pneumoniae [Murphy-Benenato 2015, Pergolizzi 2016]
- 2-(cyclopentyloxy)-5'-deoxyadenosine; Escherichia coli, Haemophilus influenzae, Mycoplasma pneumoniae, Staphylococcus aureus, Streptococcus pneumoniae, Haloferax volcanii [Mills 2011, Pergolizzi 2016, Giroux 2015]
- 2-(cyclopentyloxy)-9-[3,5-dideoxy-5-fluoro-3-(2l5-triaz-1-en-2-yn-1-yl)-b-D-xylofuranosyl]-9H-purin-6-amine; Staphylococcus aureus, Streptococcus pneumoniae [Stokes 2011]
- 2-(cyclopentyloxy)adenosine; Escherichia coli, Haemophilus influenzae, Mycoplasma pneumoniae, Staphylococcus aureus, Streptococcus pneumoniae [Pergolizzi 2016]
- 2-(cyclopentylsulfanyl)adenosine; Escherichia coli, Haemophilus influenzae, Mycoplasma pneumoniae, Staphylococcus aureus, Streptococcus pneumoniae [Pergolizzi 2016]
- 2-(pentyloxy)adenosine; Staphylococcus aureus, Streptococcus pneumoniae [Stokes 2011]
- 2-(pentylsulfanyl)adenosine; Staphylococcus aureus, Streptococcus pneumoniae [Stokes 2011]
- 2-[(bicyclo[3.1.0]hexan-3-yl)oxy]-5'-deoxyadenosine; Escherichia coli, Haemophilus influenzae, Mycoplasma pneumoniae, Staphylococcus aureus, Streptococcus pneumoniae [Pergolizzi 2016]
- 2-[(decahydronaphthalen-2-yl)oxy]-5'-deoxyadenosine; Escherichia coli, Haemophilus influenzae, Mycoplasma pneumoniae, Staphylococcus aureus, Streptococcus pneumoniae [Pergolizzi 2016]
- 2-[(decahydronaphthalen-2-yl)oxy]adenosine; Escherichia coli, Haemophilus influenzae, Mycoplasma pneumoniae, Staphylococcus aureus, Streptococcus pneumoniae [Pergolizzi 2016]
- 2-amino-5-(2-hydroxyethyl)-7-(trifluoromethyl)-1,8-naphthyridine-3-carboxamide; Escherichia coli [Surivet 2012]
- 2-amino-5-(2-methoxyethyl)-7-(trifluoromethyl)-1,8-naphthyridine-3-carboxamide; Escherichia coli [Surivet 2012]
- 2-amino-5-(aminomethyl)-7-(trifluoromethyl)-1,8-naphthyridine-3-carboxamide; Escherichia coli [Surivet 2012]
- 2-amino-5-[(3R)-3-aminopyrrolidin-1-yl]-6-bromo-7-(trifluoromethyl)-1,8-naphthyridine-3-carboxamide; Escherichia coli [Surivet 2012]
- 2-amino-5-methyl-7-(trifluoromethyl)-1,8-naphthyridine-3-carboxamide; Escherichia coli [Surivet 2012]
- 2-amino-5-oxo-5H-[1]benzopyrano[2,3-b]pyridine-3-carboxamide; Escherichia coli, Haemophilus influenzae, Staphylococcus aureus, Streptococcus pneumoniae [Murphy-Benenato 2015]
- 2-amino-5-oxo-5H-chromeno[2,3-b]pyridine-3-carboxamide (powerful inhibitor, exhibits good inhibition at nanomolar concentrations); Escherichia coli [Dwivedi 2008]
- 2-amino-5-phenyl-7-(trifluoromethyl)-1,8-naphthyridine-3-carboxamide; Escherichia coli [Surivet 2012]
- 2-amino-5H-chromeno[2,3-b]pyridine-3-carboxamide (powerful inhibitor, exhibits good inhibition at nanomolar concentrations); Escherichia coli [Dwivedi 2008]
- 2-amino-6,7-dimethoxyquinoline-3-carboxamide; Haemophilus influenzae, Staphylococcus aureus, Streptococcus pneumoniae [Hale 2015]
- 2-amino-6-(2-phenylethyl)-7-(trifluoromethyl)-1,8-naphthyridine-3-carboxamide; Escherichia coli [Surivet 2012]
- 2-amino-6-(hydroxymethyl)-7-(trifluoromethyl)-1,8-naphthyridine-3-carboxamide; Escherichia coli [Surivet 2012]
- 2-amino-6-(propan-2-yl)-7-(trifluoromethyl)-1,8-naphthyridine-3-carboxamide; Escherichia coli [Surivet 2012]
- 2-amino-6-benzyl-7-(trifluoromethyl)-1,8-naphthyridine-3-carboxamide; Escherichia coli [Surivet 2012]
- 2-amino-6-benzyl-7-chloro-5-methyl-1,8-naphthyridine-3-carboxamide; Escherichia coli [Surivet 2012]
- 2-amino-6-bromo-5-(3-hydroxyazetidin-1-yl)-7-(trifluoromethyl)-1,8-naphthyridine-3-carboxamide; Escherichia coli [Surivet 2012]
- 2-amino-6-bromo-5-(4-hydroxypiperidin-1-yl)-7-(trifluoromethyl)-1,8-naphthyridine-3-carboxamide; Escherichia coli [Surivet 2012]
- 2-amino-6-bromo-5-[(2-hydroxyethyl)(methyl)amino]-7-(trifluoromethyl)-1,8-naphthyridine-3-carboxamide; Escherichia coli [Surivet 2012]
- 2-amino-6-bromo-5-[(3R)-3-hydroxypyrrolidin-1-yl]-7-(trifluoromethyl)-1,8-naphthyridine-3-carboxamide; Escherichia coli [Surivet 2012]
- 2-amino-6-bromo-7-(trifluoromethyl)-1,8-naphthyridine-3-carboxamide; Escherichia coli [Surivet 2012]
- 2-amino-6-bromo-7-cyclopentyl-1,8-naphthyridine-3-carboxamide; Escherichia coli [Surivet 2012]
- 2-amino-6-bromo-7-tert-butyl-1,8-naphthyridine-3-carboxamide; Escherichia coli [Surivet 2012]
- 2-amino-6-chloro-5-ethyl-1,8-naphthyridine-3-carboxamide; Escherichia coli [Surivet 2012]
- 2-amino-6-cyclopentyl-7-(trifluoromethyl)-1,8-naphthyridine-3-carboxamide; Escherichia coli [Surivet 2012]
- 2-amino-6-cyclopropyl-7-(trifluoromethyl)-1,8-naphthyridine-3-carboxamide; Escherichia coli [Surivet 2012]
- 2-amino-6-ethenyl-7-(trifluoromethyl)-1,8-naphthyridine-3-carboxamide; Escherichia coli [Surivet 2012]
- 2-amino-6-ethyl-7-(trifluoromethyl)-1,8-naphthyridine-3-carboxamide; Escherichia coli [Surivet 2012]
- 2-amino-6-methyl-7-(trifluoromethyl)-1,8-naphthyridine-3-carboxamide; Escherichia coli [Surivet 2012]
- 2-amino-7,8-difluoro-5-oxo-5H-chromeno[2,3-b]pyridine-3-carboxamide (powerful inhibitor, exhibits good inhibition at nanomolar concentrations, worse inhibitor than 2-amino-7-fluoro-5-oxo-4a,10a-dihydro-5H-chromeno[2,3-b]pyridine-3-carboxamide); Escherichia coli [Dwivedi 2008]
- 2-amino-7-(trifluoromethyl)-1,8-naphthyridine-3-carboxamide; Escherichia coli [Surivet 2012]
- 2-amino-7-[2-(benzyloxy)propan-2-yl]-6-bromo-1,8-naphthyridine-3-carboxamide; Escherichia coli [Surivet 2012]
- 2-amino-7-chloro-5-methyl-6-(prop-2-en-1-yl)-1,8-naphthyridine-3-carboxamide; Escherichia coli [Surivet 2012]
- 2-amino-7-chloro-5-methyl-6-(pyridin-4-ylmethyl)-1,8-naphthyridine-3-carboxamide; Escherichia coli [Surivet 2012]
- 2-amino-7-fluoro-5-oxo-5H-chromeno[2,3-b]pyridine-3-carboxamide (powerful inhibitor, exhibits good inhibition at nanomolar concentrations, better inhibitor than 2-amino-7,8-difluoro-5-oxo-4a,10a-dihydro-5H-chromeno[2,3-b]pyridine-3-carboxamide); Escherichia coli [Dwivedi 2008]
- 2-amino[1,4]benzodioxino[2,3-b]pyridine-3-carboxamide; Haemophilus influenzae, Staphylococcus aureus, Streptococcus pneumoniae [Hale 2015]
- 2-bromo-4-(phenylamino)thieno[3,2-c]pyridine-7-carboxamide; Enterococcus faecalis, Haemophilus influenzae, Staphylococcus aureus, Streptococcus pneumoniae [Murphy-Benenato 2014]
- 2-bromo-4-(propylamino)thieno[3,2-c]pyridine-7-carboxamide; Enterococcus faecalis, Haemophilus influenzae, Staphylococcus aureus, Streptococcus pneumoniae [Murphy-Benenato 2014]
- 2-bromo-4-[(2-hydroxyethyl)amino]thieno[3,2-c]pyridine-7-carboxamide; Enterococcus faecalis, Haemophilus influenzae, Staphylococcus aureus, Streptococcus pneumoniae [Murphy-Benenato 2014]
- 2-iodo-AMP; Escherichia coli, Mycobacterium tuberculosis [Pergolizzi 2015]
- 2-iodo-NAD+; Escherichia coli, Mycobacterium tuberculosis [Pergolizzi 2015]
- 2-methylthio ADP; Escherichia coli [Miesel 2007]
- 2-methylthio-ATP; Escherichia coli [Miesel 2007]
- 2-methylthio-ATP (potent inhibitor); Enterococcus faecalis [Shuman 2009]
- 2-phenyl-NAD+; Escherichia coli, Mycobacterium tuberculosis [Pergolizzi 2015]
- 3'-chloro-2-(cyclopentyloxy)-3',5'-dideoxyadenosine; Escherichia coli, Haemophilus influenzae, Mycoplasma pneumoniae, Staphylococcus aureus, Streptococcus pneumoniae [Pergolizzi 2016]
- 3'-chloro-2-(cyclopentyloxy)-3'-deoxyadenosine; Escherichia coli, Haemophilus influenzae, Mycoplasma pneumoniae, Staphylococcus aureus, Streptococcus pneumoniae [Pergolizzi 2016]
- 3'-chloro-3',5'-dideoxy-2-[(spiro[2.2]pentan-1-yl)methoxy]adenosine; Escherichia coli, Haemophilus influenzae, Mycoplasma pneumoniae, Staphylococcus aureus, Streptococcus pneumoniae [Pergolizzi 2016]
- 3,3'-(decane-1,10-diylbis(azanediyl))bis(3-(6-(benzyloxy)-2,2-dimethyl-dihydro-5H-furo[3,2-d][1,3]dioxol-5-yl)propan-1-ol); Mycobacterium tuberculosis [Dwivedi 2008]
- 3,3'-(propane-1,3-diylbis(azanediyl))bis(3-(6-(benzyloxy)-2,2-dimethyl-dihydro-5H-furo[2,3-d][1,3]dioxol-5-yl)propan-1-ol); Mycobacterium tuberculosis [Dwivedi 2008]
- 3-((R)-6-benzyloxy-2,2-dimethyl-tetrahydro-furo[2,3-d][1,3]dioxol-5-yl)-3-(3-phenoxymethyl-thioureido)-propionic acid ethyl ester (IC50: 0.004 mM); Mycobacterium tuberculosis [Srivastava 2005]
- 3-((R)-6-benzyloxy-2,2-dimethyl-tetrahydro-furo[2,3-d][1,3]dioxol-5-yl)-3-[3-(3-{3-[1-((S)-6-benzyloxy-2,2-dimethyl-tetrahydro-furo[2,3-d][1,3]dioxol-5-yl)-2-ethoxycarbonyl-ethyl]-ureido}-phenyl)-ureido]-propionic acid ethyl ester (IC50: 0.0277 mM); Mycobacterium tuberculosis [Srivastava 2005]
- 3-(4-amino-2-[(2-methylcyclohexyl)oxy]-5-oxopyrido[2,3-d]pyrimidin-8(5H)-yl)propanenitrile; Escherichia coli [Wang 2012]
- 3-[[[[(2R,3S,4R,5R)-5-(6-amino-2-iodo-9H-purin-9-yl)-3,4-dihydroxyoxolan-2-yl]oxy](hydroxy)phosphoryl]carbamoyl]-1-[5-O-(hydroxyphosphinato)-beta-D-ribofuranosyl]pyridin-1-ium; Escherichia coli, Haemophilus influenzae, Mycobacterium tuberculosis, Mycoplasma pneumoniae, Staphylococcus aureus, Streptococcus pneumoniae [Pergolizzi 2016]
- 3-[[[[(2R,3S,4R,5R)-5-(6-amino-2-phenyl-9H-purin-9-yl)-3,4-dihydroxyoxolan-2-yl]oxy](hydroxy)phosphoryl]carbamoyl]-1-[5-O-(hydroxyphosphinato)-beta-D-ribofuranosyl]pyridin-1-ium; Escherichia coli, Haemophilus influenzae, Mycobacterium tuberculosis, Mycoplasma pneumoniae, Staphylococcus aureus, Streptococcus pneumoniae [Pergolizzi 2016]
- 3-amino-6-[(6-chloro-2-methoxyacridin-9-yl)amino]heptan-1-ol; Escherichia coli [Akhoon 2011]
- 3-chloro-9-[[5-(diethylammonio)pentan-2-yl]amino]-7-methoxyacridin-2-aminium; Escherichia coli [Akhoon 2011]
- 3-chloro-N9-[5-(diethylamino)pentan-2-yl]-7-methoxyacridine-2,9-diamine; Escherichia coli [Akhoon 2011]
- 4-([4-amino-2-[(2-methylcyclohexyl)oxy]-5-oxopyrido[2,3-d]pyrimidin-8(5H)-yl]methyl)benzoic acid; Escherichia coli [Wang 2012]
- 4-amino-2-(1,4-dioxaspiro[4.5]dec-8-yloxy)-8-[(1R)-2-hydroxycyclopentyl]pyrido[2,3-d]pyrimidin-5(8H)-one; Escherichia coli [Wang 2012]
- 4-amino-2-(1H-pyrazol-5-yl)thieno[3,2-c]pyridine-7-carboxamide; Enterococcus faecalis, Haemophilus influenzae, Staphylococcus aureus, Streptococcus pneumoniae [Murphy-Benenato 2014]
- 4-amino-2-(2-fluoroethoxy)-8-(2-hydroxyethyl)pyrido[2,3-d]pyrimidin-5(8H)-one; Escherichia coli [Wang 2012]
- 4-amino-2-(cyclopentylamino)-8-(2-hydroxyethyl)pyrido[2,3-d]pyrimidin-5(8H)-one; Escherichia coli [Wang 2012]
- 4-amino-2-(cyclopentyloxy)-8-(2-hydroxyethyl)pyrido[2,3-d]pyrimidin-5(8H)-one; Escherichia coli [Wang 2012]
- 4-amino-2-(cyclopentylsulfanyl)-8-(2-hydroxyethyl)pyrido[2,3-d]pyrimidin-5(8H)-one; Escherichia coli [Wang 2012]
- 4-amino-2-(cyclopentylsulfanyl)-8-[(1R)-2-hydroxycyclopentyl]pyrido[2,3-d]pyrimidin-5(8H)-one; Escherichia coli [Wang 2012]
- 4-amino-2-[(1,3-difluoropropan-2-yl)oxy]-8-(2-hydroxyethyl)pyrido[2,3-d]pyrimidin-5(8H)-one; Escherichia coli [Wang 2012]
- 4-amino-2-[(2,4-dimethylcyclohexyl)oxy]-8-[(1R)-2-hydroxycyclopentyl]pyrido[2,3-d]pyrimidin-5(8H)-one; Escherichia coli [Wang 2012]
- 4-amino-2-[(2-methylcyclohexyl)oxy]-8-(1H-pyrazol-4-ylmethyl)pyrido[2,3-d]pyrimidin-5(8H)-one; Escherichia coli [Wang 2012]
- 4-amino-2-[(2-methylcyclohexyl)oxy]-8-[(1R,5R)-7-oxo-6-oxabicyclo[3.2.1]oct-4-yl]pyrido[2,3-d]pyrimidin-5(8H)-one; Escherichia coli [Wang 2012]
- 4-amino-2-[(4-chlorocyclohexyl)oxy]-8-[(1R)-2-hydroxycyclopentyl]pyrido[2,3-d]pyrimidin-5(8H)-one; Escherichia coli [Wang 2012]
- 4-amino-2-bromo-3-methylthieno[3,2-c]pyridine-7-carboxamide; Enterococcus faecalis, Haemophilus influenzae, Staphylococcus aureus, Streptococcus pneumoniae [Murphy-Benenato 2014]
- 4-amino-2-bromothieno[3,2-c]pyridine-7-carboxamide; Enterococcus faecalis, Haemophilus influenzae, Staphylococcus aureus, Streptococcus pneumoniae [Murphy-Benenato 2014]
- 4-amino-2-methylthieno[3,2-c]pyridine-7-carboxamide; Enterococcus faecalis, Haemophilus influenzae, Staphylococcus aureus, Streptococcus pneumoniae [Murphy-Benenato 2014]
- 4-amino-3-(1H-pyrazol-5-yl)thieno[3,2-c]pyridine-7-carboxamide; Enterococcus faecalis, Haemophilus influenzae, Staphylococcus aureus, Streptococcus pneumoniae [Murphy-Benenato 2014]
- 4-amino-3-bromothieno[3,2-c]pyridine-7-carboxamide; Enterococcus faecalis, Haemophilus influenzae, Staphylococcus aureus, Streptococcus pneumoniae [Murphy-Benenato 2014]
- 4-amino-3-methylthieno[3,2-c]pyridine-7-carboxamide; Enterococcus faecalis, Haemophilus influenzae, Staphylococcus aureus, Streptococcus pneumoniae [Murphy-Benenato 2014]
- 4-amino-6-(1H-benzimidazol-2-yl)pyridazin-3(2H)-one; Escherichia coli [Surivet 2012]
- 4-amino-8-(2,3-dihydroxypropyl)-2-[(2-methylcyclohexyl)oxy]pyrido[2,3-d]pyrimidin-5(8H)-one; Escherichia coli [Wang 2012]
- 4-amino-8-(2-hydroxyethyl)-2-(2-methylcyclohexyl)pyrido[2,3-d]pyrimidin-5(8H)-one; Escherichia coli [Wang 2012]
- 4-amino-8-(2-hydroxyethyl)-2-(4-methylcyclohexyl)pyrido[2,3-d]pyrimidin-5(8H)-one; Escherichia coli [Wang 2012]
- 4-amino-8-(2-hydroxyethyl)-2-(propan-2-yloxy)pyrido[2,3-d]pyrimidin-5(8H)-one; Escherichia coli [Wang 2012]
- 4-amino-8-(3-fluoro-2-hydroxypropyl)-2-[(2-methylcyclohexyl)oxy]pyrido[2,3-d]pyrimidin-5(8H)-one; Escherichia coli [Wang 2012]
- 4-amino-8-(cyclopent-3-en-1-ylmethyl)-2-[(2-methylcyclohexyl)oxy]pyrido[2,3-d]pyrimidin-5(8H)-one; Escherichia coli [Wang 2012]
- 4-amino-8-[(1R)-2-hydroxycyclopentyl]-2-[[4-(trifluoromethyl)cyclohexyl]oxy]pyrido[2,3-d]pyrimidin-5(8H)-one; Escherichia coli [Wang 2012]
- 4-amino-8-[(1S)-2,3-dihydroxycyclopentyl]-2-[(4-methylcyclohexyl)oxy]pyrido[2,3-d]pyrimidin-5(8H)-one; Escherichia coli [Wang 2012]
- 4-amino-8-[(1S,2S)-2-hydroxycyclopentyl]-2-[(4-methylcyclohexyl)oxy]pyrido[2,3-d]pyrimidin-5(8H)-one; Escherichia coli [Wang 2012]
- 4-amino-8-[(2R)-2-hydroxycyclohexyl]-2-[(2-methylcyclohexyl)oxy]pyrido[2,3-d]pyrimidin-5(8H)-one; Escherichia coli [Wang 2012]
- 4-amino-8-[(2R)-2-hydroxycyclopentyl]-2-[(4-methylcyclohexyl)oxy]pyrido[2,3-d]pyrimidin-5(8H)-one; Escherichia coli [Wang 2012]
- 4-amino-8-[(2S,5S)-2,5-dihydroxycyclopentyl]-2-[(4-methylcyclohexyl)oxy]pyrido[2,3-d]pyrimidin-5(8H)-one; Escherichia coli [Wang 2012]
- 4-amino-8-[(3,4-dihydroxycyclopentyl)methyl]-2-[(2-methylcyclohexyl)oxy]pyrido[2,3-d]pyrimidin-5(8H)-one; Escherichia coli [Wang 2012]
- 4-amino-8-[[(2R)-2-hydroxycyclopentyl]methyl]-2-[(2-methylcyclohexyl)oxy]pyrido[2,3-d]pyrimidin-5(8H)-one; Escherichia coli [Wang 2012]
- 4-amino-8-[[(4S)-4-hydroxytetrahydrofuran-3-yl]methyl]-2-[(2-methylcyclohexyl)oxy]pyrido[2,3-d]pyrimidin-5(8H)-one; Escherichia coli [Wang 2012]
- 4-amino-N2-ethylthieno[3,2-c]pyridine-2,7-dicarboxamide; Enterococcus faecalis, Haemophilus influenzae, Staphylococcus aureus, Streptococcus pneumoniae [Murphy-Benenato 2014]
- 4-aminothieno[3,2-c]pyridine-2,7-dicarboxamide; Enterococcus faecalis, Haemophilus influenzae, Staphylococcus aureus, Streptococcus pneumoniae [Murphy-Benenato 2014]
- 4-aminothieno[3,2-c]pyridine-3,7-dicarboxamide; Enterococcus faecalis, Haemophilus influenzae, Staphylococcus aureus, Streptococcus pneumoniae [Murphy-Benenato 2014]
- 4-aminothieno[3,2-c]pyridine-7-carboxamide; Enterococcus faecalis, Haemophilus influenzae, Staphylococcus aureus, Streptococcus pneumoniae [Murphy-Benenato 2014]
- 5'-deoxy-2-(pentyloxy)adenosine; Staphylococcus aureus, Streptococcus pneumoniae [Stokes 2011]
- 5'-deoxy-2-(spiro[2.2]pent-1-ylmethoxy)adenosine; Escherichia coli, Haemophilus influenzae, Mycoplasma pneumoniae, Staphylococcus aureus, Streptococcus pneumoniae [Mills 2011]
- 5'-deoxy-2-[(spiro[2.2]pentan-1-yl)methoxy]adenosine; Escherichia coli, Haemophilus influenzae, Mycoplasma pneumoniae, Staphylococcus aureus, Streptococcus pneumoniae [Pergolizzi 2016]
- 5'-deoxy-2-[(trans-4-methylcyclohexyl)oxy]adenosine; Staphylococcus aureus, Streptococcus pneumoniae, Escherichia coli, Haemophilus influenzae, Mycoplasma pneumoniae [Stokes 2011, Pergolizzi 2016]
- 5'-deoxy-2-[(tricyclo[3.3.1.1~3,7~]decan-2-yl)methoxy]adenosine; Escherichia coli, Haemophilus influenzae, Mycoplasma pneumoniae, Staphylococcus aureus, Streptococcus pneumoniae [Pergolizzi 2016]
- 5'-deoxy-2-phenoxyadenosine; Staphylococcus aureus, Streptococcus pneumoniae, Escherichia coli, Haemophilus influenzae, Mycoplasma pneumoniae [Stokes 2011, Pergolizzi 2016]
- 5'-deoxy-5'-fluoro-2-(pentyloxy)adenosine; Staphylococcus aureus, Streptococcus pneumoniae [Stokes 2011]
- 5'-deoxy-5'-fluoro-2-[(1,3-thiazol-2-yl)methoxy]adenosine; Escherichia coli, Haemophilus influenzae, Mycoplasma pneumoniae, Staphylococcus aureus, Streptococcus pneumoniae [Pergolizzi 2016]
- 5'-deoxy-5'-fluoro-2-[(trans-4-methylcyclohexyl)oxy]adenosine; Escherichia coli, Haemophilus influenzae, Mycoplasma pneumoniae, Staphylococcus aureus, Streptococcus pneumoniae [Mills 2011, Jahic 2012]
- 5'-deoxy-5'-fluoro-2-[[1-(hydroxymethyl)cyclopropyl]methoxy]adenosine; Staphylococcus aureus, Streptococcus pneumoniae, Escherichia coli, Haemophilus influenzae, Mycoplasma pneumoniae [Stokes 2011, Pergolizzi 2016]
- 5,7-diamino-2-(2-methylpropyl)-4a,8a-dihydropyrido[2,3-d]pyrimidine-6-carbonitrile; Escherichia coli, Haemophilus influenzae, Staphylococcus aureus, Streptococcus pneumoniae [Murphy-Benenato 2015]
- 5,7-diamino-2-(cyclohexylmethyl)-4a,8a-dihydropyrido[2,3-d]pyrimidine-6-carbonitrile; Escherichia coli, Haemophilus influenzae, Staphylococcus aureus, Streptococcus pneumoniae [Murphy-Benenato 2015]
- 5,7-diamino-2-(propan-2-yl)-4a,8a-dihydropyrido[2,3-d]pyrimidine-6-carbonitrile; Escherichia coli, Haemophilus influenzae, Staphylococcus aureus, Streptococcus pneumoniae [Murphy-Benenato 2015]
- 5,7-diamino-2-benzyl-4a,8a-dihydropyrido[2,3-d]pyrimidine-6-carbonitrile; Escherichia coli, Haemophilus influenzae, Staphylococcus aureus, Streptococcus pneumoniae [Murphy-Benenato 2015]
- 5,7-diamino-2-cyclobutyl-4a,8a-dihydropyrido[2,3-d]pyrimidine-6-carbonitrile; Escherichia coli, Haemophilus influenzae, Staphylococcus aureus, Streptococcus pneumoniae [Murphy-Benenato 2015]
- 5,7-diamino-2-cyclohexyl-4a,8a-dihydropyrido[2,3-d]pyrimidine-6-carbonitrile; Escherichia coli, Haemophilus influenzae, Staphylococcus aureus, Streptococcus pneumoniae [Murphy-Benenato 2015]
- 5,7-diamino-2-cyclopentyl-4a,8a-dihydropyrido[2,3-d]pyrimidine-6-carbonitrile; Escherichia coli, Haemophilus influenzae, Staphylococcus aureus, Streptococcus pneumoniae [Murphy-Benenato 2015]
- 5,7-diamino-2-cyclopropyl-4a,8a-dihydropyrido[2,3-d]pyrimidine-6-carbonitrile; Escherichia coli, Haemophilus influenzae, Staphylococcus aureus, Streptococcus pneumoniae [Murphy-Benenato 2015]
- 5,7-diamino-2-methyl-4a,8a-dihydropyrido[2,3-d]pyrimidine-6-carbonitrile; Escherichia coli, Haemophilus influenzae, Staphylococcus aureus, Streptococcus pneumoniae [Murphy-Benenato 2015]
- 5,7-diamino-2-phenyl-4a,8a-dihydropyrido[2,3-d]pyrimidine-6-carbonitrile; Escherichia coli, Haemophilus influenzae, Staphylococcus aureus, Streptococcus pneumoniae [Murphy-Benenato 2015]
- 5,7-diamino-2-tert-butyl-4-(1,3-thiazol-2-yl)-4a,8a-dihydropyrido[2,3-d]pyrimidine-6-carbonitrile; Escherichia coli, Haemophilus influenzae, Staphylococcus aureus, Streptococcus pneumoniae [Murphy-Benenato 2015]

Enzyme: EC 6.5.1.2: DNA ligase (NAD+).

References:
[Engler 1982] Engler, M.J.; Richardson, C.C. DNA ligases (1982), The Enzymes, 3rd Ed. (Boyer, P. D. , ed. ), 15, 3-29.
[Maunders 1993] Maunders, M.J. DNA and RNA ligases (EC 6.5.1.1, EC 6.5.1.2, and EC 6.5.1.3) (1993), Methods Mol. Biol., 16, 213-230.
[Takahashi 1986] Takahashi, M.; Uchida, T. Thermophilic HB8 DNA ligase: effects of polyethylene glycols and polyamines on blunt-end ligation of DNA (1986), J. Biochem., 100, 123-131.
[Zimmerman 1983] Zimmerman, S.B.; Pheiffer, B.H. Macromolecular crowding allows blunt-end ligation by DNA ligases from rat liver or Escherichia coli (1983), Proc. Natl. Acad. Sci. USA, 80, 5852-5856.
[Lim 2001a] Lim, J.H.; Choi, J.; Kim, W.; Ahn, B.Y.; Han, Y.S. Mutational analyses of Aquifex pyrophilus DNA ligase define essential domains for self-adenylation and DNA binding activity (2001), Arch. Biochem. Biophys., 388, 253-260.
[Lee 2000b] Lee, J.Y.; Chang, C.; Song, H.K.; Moon, J.; Yang, J.K.; Kim, H.K.; Kwon, S.T.; Suh, S.W. Crystal structure of NAD+-dependent DNA ligase: modular architecture and functional implications (2000), EMBO J., 19, 1119-1129.
[Georlette 2000] Georlette, D.; Jonsson, Z.O.; Van Petegem, F.; Chessa, J.P.; Van Beeumen, J.; Hubscher, U.; Gerday, C. A DNA ligase from the psychrophile Pseudoalteromonas haloplanktis gives insights into the adaptation of proteins to low temperatures (2000), Eur. J. Biochem., 267, 3502-3512.
[Lim 2001b] Lim, J.H.; Choi, J.; Han, S.J.; Kim, S.H.; Hwang, H.Z.; Jin, D.K.; Ahn, B.Y.; Han, Y.S. Molecular cloning and characterization of thermostable DNA ligase from Aquifex pyrophilus, a hyperthermophilic bacterium (2001), Extremophiles, 5, 161-168.
[Timson 1999] Timson, D.J.; Wigley, D.B. Functional domains of an NAD+-dependent DNA ligase (1999), J. Mol. Biol., 285, 73-83.
[Sriskanda 1999] Sriskanda, V.; Schwer, B.; Ho, C.K.; Shuman, S. Mutational analysis of Escherichia coli DNA ligase identifies amino acids required for nick-ligation in vitro and for in vivo complementation of the growth of yeast cells deleted for CDC9 and LIG4 (1999), Nucleic Acids Res., 27, 3953-3963.
[Tong 2000] Tong, J.; Barany, F.; Cao, W. Ligation reaction specificities of an NAD+-dependent DNA ligase from the hyperthermophile Aquifex aeolicus (2000), Nucleic Acids Res., 28, 1447-1454.
[Sriskanda 2001b] Sriskanda, V.; Shuman, S. A second NAD+-dependent DNA ligase (LigB) in Escherichia coli (2001), Nucleic Acids Res., 29, 4930-4934.
[Srivastava 2005] Srivastava, S.K.; Tripathi, R.P.; Ramachandran, R. NAD+-dependent DNA ligase (Rv3014c) from Mycobacterium tuberculosis. Crystal structure of the adenylation domain and identification of novel inhibitors (2005), J. Biol. Chem., 280, 30273-30281.
[Miesel 2007] Miesel, L.; Kravec, C.; Xin, A.T.; McMonagle, P.; Ma, S.; Pichardo, J.; Feld, B.; Barrabee, E.; Palermo, R. A high-throughput assay for the adenylation reaction of bacterial DNA ligase (2007), Anal. Biochem., 366, 9-17.
[Srivastava 2007] Srivastava, S.K.; Dube, D.; Kukshal, V.; Jha, A.K.; Hajela, K.; Ramachandran, R. NAD+-dependent DNA ligase (Rv3014c) from Mycobacterium tuberculosis: novel structure-function relationship and identification of a specific inhibitor (2007), Proteins, 69, 97-111.
[Meier 2008] Meier, T.I.; Yan, D.; Peery, R.B.; McAllister, K.A.; Zook, C.; Peng, S.B.; Zhao, G. Identification and characterization of an inhibitor specific to bacterial NAD+-dependent DNA ligases (2008), FEBS J., 275, 5258-5271.
[Dube 2008] Dube, D.; Kukshal, V.; Srivastava, S.K.; Tripathi, R.P.; Ramachandran, R. NAD+-dependent DNA ligase (Rv3014c) from M. tuberculosis: Strategies for inhibitor design (2008), Med. Chem. Res., 17, 189-198.
[Dwivedi 2008] Dwivedi, N.; Dube, D.; Pandey, J.; Singh, B.; Kukshal, V.; Ramachandran, R.; Tripathi, R.P. NAD+-dependent DNA ligase: a novel target waiting for the right inhibitor (2008), Med. Res. Rev., 28, 545-568.
[Shuman 2009] Shuman, S. DNA ligases: progress and prospects (2009), J. Biol. Chem., 284, 17365-17369.
[Mills 2011] Mills, S.D.; Eakin, A.E.; Buurman, E.T.; Newman, J.V.; Gao, N.; Huynh, H.; Johnson, K.D.; Lahiri, S.; Shapiro, A.B.; Walkup, G.K.; Yang, W.; Stokes, S.S. Novel bacterial NAD+-dependent DNA ligase inhibitors with broad-spectrum activity and antibacterial efficacy in vivo (2011), Antimicrob. Agents Chemother., 55, 1088-1096.
[Shapiro 2011] Shapiro, A.B.; Eakin, A.E.; Walkup, G.K.; Rivin, O. A high-throughput fluorescence resonance energy transfer-based assay for DNA ligase (2011), J. Biomol. Screen., 16, 486-493.
[Akhoon 2011] Akhoon, B.A.; Gupta, S.K.; Dhaliwal, G.; Srivastava, M.; Gupta, S.K. Virtual screening of specific chemical compounds by exploring E.coli NAD+-dependent DNA ligase as a target for antibacterial drug discovery (2011), J. Mol. Model., 17, 265-273.
[Jahic 2012] Jahic, H.; Liu, C.F.; Thresher, J.; Livchak, S.; Wang, H.; Ehmann, D.E. The kinetic mechanism of S. pneumoniae DNA ligase and inhibition by adenosine-based antibacterial compounds (2012), Biochem. Pharmacol., 84, 654-660.
[Stokes 2011] Stokes, S.S.; Huynh, H.; Gowravaram, M.; Albert, R.; Cavero-Tomas, M.; Chen, B.; Harang, J.; Loch, J.T.; Lu, M.; Mullen, G.B.; Zhao, S.; Liu, C.F.; Mills, S.D. Discovery of bacterial NAD+-dependent DNA ligase inhibitors: optimization of antibacterial activity (2011), Bioorg. Med. Chem. Lett., 21, 4556-4560.
[Wang 2012] Wang, T.; Duncan, L.; Gu, W.; ODowd, H.; Wei, Y.; Perola, E.; Parsons, J.; Gross, C.H.; Moody, C.S.; Arends, S.J.; Charifson, P.S. Design, synthesis and biological evaluation of potent NAD+-dependent DNA ligase inhibitors as potential antibacterial agents. Part 2: 4-amino-pyrido[2,3-d]pyrimidin-5(8H)-ones (2012), Bioorg. Med. Chem. Lett., 22, 3699-3703.
[Surivet 2012] Surivet, J.P.; Lange, R.; Hubschwerlen, C.; Keck, W.; Specklin, J.L.; Ritz, D.; Bur, D.; Locher, H.; Seiler, P.; Strasser, D.S.; Prade, L.; Kohl, C.; Schmitt, C.; Chapoux, G.; Ilhan, E.; Ekambaram, N.; Athanasiou, A.; Knezevic, A.; Sabato, D.; Chambovey, A.; Gaertner, M.; Enderlin, M.; Boehme, M.; Sipp, S.i.p.p.e. Structure-guided design, synthesis and biological evaluation of novel DNA ligase inhibitors with in vitro and in vivo anti-staphylococcal activity (2012), Bioorg. Med. Chem. Lett., 22, 6705-6711.
[Murphy-Benenato 2014] Murphy-Benenato, K.; Wang, H.; McGuire, H.M.; Davis, H.E.; Gao, N.; Prince, D.B.; Jahic, H.; Stokes, S.S.; Boriack-Sjodin, P.A. Identification through structure-based methods of a bacterial NAD(+)-dependent DNA ligase inhibitor that avoids known resistance mutations (2014), Bioorg. Med. Chem. Lett., 24, 360-366.
[Shrivastava 2012] Shrivastava, N.; Nag, J.K.; Misra-Bhattacharya, S. Molecular characterization of NAD+-dependent DNA ligase from Wolbachia endosymbiont of lymphatic filarial parasite Brugia malayi (2012), PLoS ONE, 7, e41113.
[Shrivastava 2015] Shrivastava, N.; Nag, J.K.; Pandey, J.; Tripathi, R.P.; Shah, P.; Siddiqi, M.I.; Misra-Bhattacharya, S. Homology modeling of NAD+-dependent DNA ligase of the Wolbachia endosymbiont of Brugia malayi and its drug target potential using dispiro-cycloalkanones (2015), Antimicrob. Agents Chemother., 59, 3736-3747 .
[Murphy-Benenato 2015] Murphy-Benenato, K.E.; Gingipalli, L.; Boriack-Sjodin, P.A.; Martinez-Botella, G.; Carcanague, D.; Eyermann, C.J.; Gowravaram, M.; Harang, J.; Hale, M.R.; Ioannidis, G.; Jahic, H.; Johnstone, M.; Kutschke, A.; Laganas, V.A.; Loch, J.T.; Miller, M.D.; Oguto, H.; Patel, S.J. Negishi cross-coupling enabled synthesis of novel NAD+-dependent DNA ligase inhibitors and SAR development (2015), Bioorg. Med. Chem. Lett., 25, 5172-5177 .
[Pergolizzi 2016] Pergolizzi, G.; Wagner, G.K.; Bowater, R.P. Biochemical and structural characterisation of DNA ligases from bacteria and archaea (2016), Biosci. Rep., 36, e00391 .
[Giroux 2015] Giroux, X.; MacNeill, S.A. Inhibiting NAD+-dependent DNA ligase activity with 2-(cyclopentyloxy)-5'-deoxyadenosine (CPOdA) offers a new tool for DNA replication and repair studies in the model archaeon Haloferax volcanii (2015), FEMS Microbiol. Lett., 362, pii: fnv181 .
[Konomura 2017] Konomura, N.; Arai, N.; Shinohara, T.; Kobayashi, J.; Iwasaki, W.; Ikawa, S.; Kusano, K.; Shibata, T. Rad51 and RecA juxtapose dsDNA ends ready for DNA ligase-catalyzed end-joining under recombinase-suppressive conditions (2017), Nucleic Acids Res., 45, 337-352 .
[Yadav 2015] Yadav, N.; Khanam, T.; Shukla, A.; Rai, N.; Hajela, K.; Ramachandran, R. Tricyclic dihydrobenzoxazepine and tetracyclic indole derivatives can specifically target bacterial DNA ligases and can distinguish them from human DNA ligase I (2015), Org. Biomol. Chem., 13, 5475-5487 .
[Pergolizzi 2015] Pergolizzi, G.; Cominetti, M.M.; Butt, J.N.; Field, R.A.; Bowater, R.P.; Wagner, G.K. Base-modified NAD and AMP derivatives and their activity against bacterial DNA ligases (2015), Org. Biomol. Chem., 13, 6380-6398 .
[Hale 2015] Hale, M.; Brassington, C.; Carcanague, D.; Embrey, K.; Eyermann, C.; Giacobbe, R.; Gingipalli, L.; Gowravaram, M.; Harang, J.; Howard, T.; Ioannidis, G.; Jahic, H.; Kutschke, A.; Laganas, V.; Loch, J.; Miller, M.; Murphy-Benenato, K.; Oguto, H.; Otterbein, L-; Patel, S.J.; Sapiro, A.B.; Boriack-Sjodin, A. From fragments to leads Novel bacterial NAD+-dependent DNA ligase inhibitors (2015), Tetrahedron Lett., 56, 3108-3112 .